DPP-SCW_signaling_pathway

Organism: multiple species (generic pathway)
Source: PANTHER Pathway P06212

Steps (the source gives no order; links and order are inferred where one step's product is used by another):

Reaction 1: Truncation
Inputs: DPP/SCW full length
Outputs: proDPP/proSCW + 2 ?
Location: Golgi apparatus
Catalysed by: FUR1
Where:
  DPP/SCW full length = complex of SCW full length, DPP full length
  SCW full length: family of Drosophila melanogaster scw
  DPP full length: family of Drosophila melanogaster dpp
  proDPP/proSCW = complex of SCW, 4 ?, DPP
  SCW: family of Drosophila melanogaster scw
  ? (as a complex) = complex of ?
  DPP: family of Drosophila melanogaster dpp
  FUR1: family of Drosophila melanogaster Fur1
Followed by: step 2

Reaction 2: Transport
Inputs: proDPP/proSCW [Golgi apparatus]
Outputs: proDPP/ proSCW
Where:
  proDPP/ proSCW = complex of SCW, DPP, 4 ?
Followed by: step 3

Reaction 3: Truncation
Inputs: proDPP/ proSCW
Outputs: 2 ? + DPP/proSCW {form 2}
Catalysed by: FUR1
Where:
  DPP/proSCW {form 2} = complex of 2 ?, SCW, DPP
Followed by: step 4

Reaction 4: Transport
Inputs: DPP/proSCW {form 2}
Outputs: DPP/proSCW {form 2}
Followed by: step 5

Reaction 5: Dissociation
Inputs: DPP/proSCW {form 2}
Outputs: 2 ? + DPP/proSCW {form 1}
Where:
  DPP/proSCW {form 1} = complex of SCW, DPP
Followed by: step 10, step 6

Reaction 6: Heterodimer association
Inputs: DPP/proSCW {form 1} + SOG + TSG
Outputs: SOG/TSG DPP/SCW
Where:
  SOG: family of Drosophila melanogaster sog
  TSG: family of Drosophila melanogaster tsg
  SOG/TSG DPP/SCW = complex of DPP, SOG, TSG, SCW
Followed by: step 7

Reaction 7: Dissociation
Inputs: SOG/TSG DPP/SCW
Outputs: DPP/proSCW {form 1} + SOG + TSG
Catalysed by: TLD
Where:
  TLD: family of Drosophila melanogaster tld
Followed by: step 10, step 6

Reaction 8: Heterodimer association
Inputs: TKV + SAX
Outputs: TKV/SAX
Location: endoplasmic reticulum
Where:
  TKV: family of Drosophila melanogaster tkv
  SAX: family of Drosophila melanogaster sax
  TKV/SAX = complex of SAX, TKV
Followed by: step 9

Reaction 9: Transport
Inputs: TKV/SAX [endoplasmic reticulum]
Outputs: TKV/SAX [cytosol]
Followed by: step 10

Reaction 10: Heterodimer association
Inputs: DPP/proSCW {form 1} + TKV/SAX [cytosol]
Outputs: DPP/SCW TKV/SAX [cytosol]
Where:
  DPP/SCW TKV/SAX = complex of SCW, SAX, TKV, DPP
Followed by: step 13

Reaction 11: State transition
Inputs: PUT
Outputs: 2 PUT
Location: endoplasmic reticulum
Where:
  PUT: family of Drosophila melanogaster put
  PUT (as a complex) = complex of PUT
Followed by: step 12

Reaction 12: Transport
Inputs: 2 PUT [endoplasmic reticulum]
Outputs: 2 PUT [cytosol]
Followed by: step 13

Reaction 13: Heterodimer association
Inputs: 2 PUT + DPP/SCW TKV/SAX
Outputs: TKV/SAX DPP/SCW PUT dimer
Location: cytosol
Where:
  TKV/SAX DPP/SCW PUT dimer = complex of DPP, 2 PUT, TKV dimer/ SAX dimer, SCW
  TKV dimer/ SAX dimer = complex of TKV, SAX
Followed by: step 14

Reaction 14: State transition
Inputs: TKV/SAX DPP/SCW PUT dimer + 9 ATP
Outputs: phosphoTKV/ phosphoSAX DPP/SCW PUT dimer + 9 ADP
Location: cytosol
Catalysed by: PUT
Where:
  phosphoTKV/ phosphoSAX DPP/SCW PUT dimer = complex of SCW, DPP, phosphoTKV/ phosphoSAX, 2 PUT
  phosphoTKV/ phosphoSAX = complex of SAX, TKV
Followed by: step 15

Reaction 15: Heterodimer association
Inputs: MAD + phosphoTKV/ phosphoSAX DPP/SCW PUT dimer
Outputs: phosphoTKV/ phosphoSAX DPP/SCW PUT dimer MAD
Location: cytosol
Where:
  MAD: family of Drosophila melanogaster Mad
  phosphoTKV/ phosphoSAX DPP/SCW PUT dimer MAD = complex of MAD, DPP, phosphoTKV/ phosphoSAX, SCW, 2 PUT
Followed by: step 16

Reaction 16: State transition
Inputs: phosphoTKV/ phosphoSAX DPP/SCW PUT dimer MAD + 2 ATP
Outputs: 2 ADP + phosphoTKV/ phosphoSAX DPP/SCW PUT dimer phosphoMAD
Location: cytosol
Catalysed by: phosphoTKV/ phosphoSAX
Where:
  phosphoTKV/ phosphoSAX DPP/SCW PUT dimer phosphoMAD = complex of MAD, 2 PUT, phosphoTKV/ phosphoSAX, DPP, SCW
Followed by: step 17

Reaction 17: Dissociation
Inputs: phosphoTKV/ phosphoSAX DPP/SCW PUT dimer phosphoMAD
Outputs: phosphoTKV/ phosphoSAX DPP/SCW PUT dimer + MAD
Location: cytosol
Followed by: step 25, step 18, step 15

Reaction 18: State transition
Inputs: MAD
Outputs: 3 MAD
Location: cytosol
Where:
  MAD (as a complex) = complex of MAD
Followed by: step 19

Reaction 19: State transition
Inputs: 3 MAD + MED
Outputs: MED/ phosphoMAD + MAD
Location: cytosol
Where:
  MED: family of Drosophila melanogaster Med, Mad
  MED/ phosphoMAD = complex of 2 MAD, MED
Followed by: step 25, step 18, step 20

Reaction 20: Transport
Inputs: MED/ phosphoMAD [cytosol]
Outputs: MED/ phosphoMAD [nucleus]
Followed by: step 29, step 21, step 30

Reaction 21: Dissociation
Inputs: MED/ phosphoMAD
Outputs: MED + MAD
Location: nucleus
Catalysed by: PPM1A | PDP
Where:
  PPM1A: family of Drosophila melanogaster alph
  PDP: family of Drosophila melanogaster Pdp
Followed by: step 22, step 23, step 24

Reaction 22: Transport
Inputs: MAD [nucleus]
Outputs: MAD [cytosol]
Followed by: step 15

Reaction 23: Transport
Inputs: MAD [nucleus]
Outputs: MAD [cytosol]
Followed by: step 15

Reaction 24: Transport
Inputs: MED [nucleus]
Outputs: MED [cytosol]
Followed by: step 19

Reaction 25: Heterodimer association
Inputs: LACK + MAD
Outputs: phosphoMAD LACK
Location: cytosol
Where:
  LACK: family of Drosophila melanogaster Smurf
  phosphoMAD LACK = complex of LACK, MAD
Followed by: step 26

Reaction 26: State transition
Inputs: phosphoMAD LACK
Outputs: phosphoMAD LACK
Location: cytosol
Catalysed by: LACK
Followed by: step 27

Reaction 27: Dissociation
Inputs: phosphoMAD LACK
Outputs: LACK + MAD
Location: cytosol
Followed by: step 25, step 28

Reaction 28: State transition
Inputs: MAD
Outputs: (degraded)
Location: cytosol

Reaction 29: Heterodimer association
Inputs: MED/ phosphoMAD + SHN
Outputs: SHN/MED/ phosphoMAD
Location: nucleus
Where:
  SHN: family of Drosophila melanogaster shn
  SHN/MED/ phosphoMAD = complex of SHN, 2 MAD, MED

Reaction 30: Heterodimer association
Inputs: NEJ + MED/ phosphoMAD
Outputs: NEJ/MED/ phosphoMAD
Location: nucleus
Where:
  NEJ: family of Drosophila melanogaster nej
  NEJ/MED/ phosphoMAD = complex of 2 MAD, NEJ, MED